Pathway: UMP biosynthesis via salvage pathway
Organism: Salmonella heidelberg (strain SL476)

Class: Pyrimidine metabolism

Sub-pathway: UMP from uracil
Step 1 of 1: Uracil phosphoribosyltransferase, gene upp (SeHA_C2757), UniProt B4TD73, EC 2.4.2.9
  UMP + diphosphate = 5-phospho-alpha-D-ribose 1-diphosphate + uracil [RHEA:13017]
  Cofactors: Mg(2+)
  Regulation: Allosterically activated by GTP.
  Evidence for the pathway: by sequence model

Sub-pathway: UMP from uridine
Step 1 of 1: Uridine kinase, gene udk (SeHA_C2349), UniProt B4T9T4, EC 2.7.1.48
  uridine + ATP = UMP + ADP + H(+) [RHEA:16825]
  cytidine + ATP = CMP + ADP + H(+) [RHEA:24674]
  Location: Cytoplasm
  Evidence for the pathway: by sequence model
